lumiracoxib
Mus musculus, Comparative Toxicogenomics Database, MeSH C473384

Interactions in context:
- lumiracoxib inhibits the reaction [Crotoxin results in increased expression of CKM protein] (PMID 36702313)
- lumiracoxib promotes the reaction [Crotoxin results in increased expression of MYOG protein] (PMID 36702313)
- lumiracoxib affects the reaction [Crotoxin results in increased expression of PAX6 protein] (PMID 36702313)
- lumiracoxib promotes the reaction [Crotoxin results in increased expression of TNF protein] (PMID 36702313)

Effects on cell and tissue processes:
- lumiracoxib inhibits the reaction [Crotoxin results in increased positive regulation of collagen fibril organization], in Muscle, Skeletal (PMID 36702313)
